CALU (calumenin)
Signalling relations curated in SPIKE. Organism: Homo sapiens.

- Interacts with: APCS (IP) [PMID 16189514]; CFTR (Y2H) [PMID 17145710]